3-carboxy-2,2,5,5-tetramethylpyrrolidin-1-yloxyl
Homo sapiens, Comparative Toxicogenomics Database, MeSH C499782

Interactions in context:
- CP protein results in increased oxidation of 3-carboxy-2,2,5,5-tetramethylpyrrolidin-1-yloxyl (PMID 22824865)
- Deferoxamine inhibits the reaction [CP protein results in increased oxidation of 3-carboxy-2,2,5,5-tetramethylpyrrolidin-1-yloxyl] (PMID 22824865)
- Edetic Acid inhibits the reaction [CP protein results in increased oxidation of 3-carboxy-2,2,5,5-tetramethylpyrrolidin-1-yloxyl] (PMID 22824865)
- Pentetic Acid inhibits the reaction [CP protein results in increased oxidation of 3-carboxy-2,2,5,5-tetramethylpyrrolidin-1-yloxyl] (PMID 22824865)
